MNXR120904: reaction in the MetaNetX namespace

Reaction: 4-hydroxybenzoate (MNXM164) + H(+) (MNXM1) + S-1-(4-hydroxyphenyl)-ethanol (MNXM5535) = O2 (MNXM735438) + 4,4'-Dihydroxy-alpha-methylstilbene (MNXM739467) + H2O (WATER)
Mass and charge balanced.

The same reaction in each source database:
- MetaCyc RXN-17423: 4,4'-(1E)-prop-1-ene-1,2-diyldiphenol + H2O + dioxygen => S-1-(4-hydroxyphenyl)-ethanol + 4-hydroxybenzoate + H+
- ModelSEED rxn46742: H2O + O2 + 4,4'-Dihydroxy-alpha-methylstilbene = H+ + 4-Hydroxybenzoate + S-1-(4-hydroxyphenyl)-ethanol
